Reaction: Keratan sulfate I, degradation product 34 + sulfate = Keratan sulfate I, degradation product 33 + H2O
Not balanced or not checked.
Compounds:
- Keratan sulfate I, degradation product 34 (MNXM11991; biggM:ksi_deg34)
- sulfate (MNXM58; chebi:16189), O4S, charge -2, SMILES O=S(=O)([O-])[O-]
- Keratan sulfate I, degradation product 33 (MNXM8800; biggM:ksi_deg33)
- H2O (WATER; mnx:WATER), H2O, charge 0, SMILES [H]O[H]

The same reaction in each source database:
- BiGG: H+ + Keratan sulfate I, degradation product 34 + Sulfate = H2O H2O + Keratan sulfate I, degradation product 33

Names: N-acetylglucosamine-6-sulfatase, lysosomal

Source identifiers: BiGG S6TASE20ly
MetaNetX MNXR104220
